Operon: ilvA to ypmP operon
Species: Bacillus subtilis 168
Database: SubtiWiki

Genes in order:
1. ilvA (BSU_21770): threonine dehydratase
2. ypmP (BSU_21760): unknown

Repressed by: codY
